Oxidopamine
Caenorhabditis elegans, Comparative Toxicogenomics Database, MeSH D016627

Interactions in context:
- DAT-1 protein results in increased susceptibility to Oxidopamine (PMID 23721876)

Effects on cell and tissue processes:
- Oxidopamine results in decreased behavioral response to ethanol (PMID 31176653)
- tricetin inhibits the reaction [Oxidopamine results in decreased behavioral response to ethanol] (PMID 31176653)
- Oxidopamine results in increased reactive oxygen species biosynthetic process, in Body Regions, Intracellular Space (PMID 31176653)
- tricetin inhibits the reaction [Oxidopamine results in increased reactive oxygen species biosynthetic process], in Body Regions, Intracellular Space (PMID 31176653)
- aureusidin inhibits the reaction [[Oxidopamine affects reactive oxygen species metabolic process] which results in increased abundance of Reactive Oxygen Species] (PMID 38056806)
- [Oxidopamine affects reactive oxygen species metabolic process] which results in increased abundance of Reactive Oxygen Species (PMID 38056806)
